Fatty acid elongation (odd-chain) in Homo sapiens
Subsystem of Human-GEM, a genome-scale metabolic model of Homo sapiens. It holds 12 reactions and 14 genes.

- H+ + heptadecanoyl-CoA + malonyl-CoA => 3-oxononadecanoyl-CoA + CO2 + CoA in the cytosol. very-long-chain 3-oxoacyl-CoA synthase (heptadecanoyl-CoA) (EC 2.3.1.199), encoded by ELOVL5 or ELOVL1 or ELOVL4 or ELOVL3 or ELOVL7 or ELOVL6 or ELOVL2. PMID 10479480.
- 3-oxononadecanoyl-CoA + H+ + NADPH => 3-hydroxynonadecanoyl-CoA + NADP+ in the cytosol. hydroxysteroid 17-beta dehydrogenase (3-oxononadecanoyl-CoA) (EC 1.1.1.330), encoded by HSD17B12. PMID 10479480.
- 3-hydroxynonadecanoyl-CoA => (2E)-nonadecenoyl-CoA + H2O in the cytosol. very-long-chain (3R)-3-hydroxyacyl-CoA dehydratase (3-hydroxynonadecanoyl-CoA) (EC 4.2.1.134), encoded by HACD3 or HACD1 or HACD4 or HACD2. PMID 10479480.
- (2E)-nonadecenoyl-CoA + H+ + NADPH => NADP+ + nonadecanoyl-CoA in the cytosol. very-long-chain enoyl-CoA reductase ((2E)-nonadecenoyl-CoA) (EC 1.3.1.93), encoded by TECR or TECRL. PMID 10479480.
- H+ + malonyl-CoA + nonadecanoyl-CoA => 3-oxoheneicosanoyl-CoA + CO2 + CoA in the cytosol. very-long-chain 3-oxoacyl-CoA synthase (nonadecanoyl-CoA) (EC 2.3.1.199), encoded by ELOVL5 or ELOVL1 or ELOVL4 or ELOVL3 or ELOVL7 or ELOVL6 or ELOVL2. PMID 10479480.
- 3-oxoheneicosanoyl-CoA + H+ + NADPH => 3-hydroxyheneicosanoyl-CoA + NADP+ in the cytosol. hydroxysteroid 17-beta dehydrogenase (3-oxoheneicosanoyl-CoA) (EC 1.1.1.330), encoded by HSD17B12. PMID 10479480.
- 3-hydroxyheneicosanoyl-CoA => (2E)-heneicosenoyl-CoA + H2O in the cytosol. very-long-chain (3R)-3-hydroxyacyl-CoA dehydratase (3-hydroxyheneicosanoyl-CoA) (EC 4.2.1.134), encoded by HACD3 or HACD1 or HACD4 or HACD2. PMID 10479480.
- (2E)-heneicosenoyl-CoA + H+ + NADPH => heneicosanoyl-CoA + NADP+ in the cytosol. very-long-chain enoyl-CoA reductase ((2E)-heneicosenoyl-CoA) (EC 1.3.1.93), encoded by TECR or TECRL. PMID 10479480.
- H+ + heneicosanoyl-CoA + malonyl-CoA => 3-oxotricosanoyl-CoA + CO2 + CoA in the cytosol. very-long-chain 3-oxoacyl-CoA synthase (heneicosanoyl-CoA) (EC 2.3.1.199), encoded by ELOVL5 or ELOVL1 or ELOVL4 or ELOVL3 or ELOVL7 or ELOVL6 or ELOVL2. PMID 10479480.
- 3-oxotricosanoyl-CoA + H+ + NADPH => 3-hydroxytricosanoyl-CoA + NADP+ in the cytosol. hydroxysteroid 17-beta dehydrogenase (3-oxotricosanoyl-CoA) (EC 1.1.1.330), encoded by HSD17B12. PMID 10479480.
- 3-hydroxytricosanoyl-CoA => (2E)-tricosenoyl-CoA + H2O in the cytosol. very-long-chain (3R)-3-hydroxyacyl-CoA dehydratase (3-hydroxytricosanoyl-CoA) (EC 4.2.1.134), encoded by HACD3 or HACD1 or HACD4 or HACD2. PMID 10479480.
- (2E)-tricosenoyl-CoA + H+ + NADPH => NADP+ + tricosanoyl-CoA in the cytosol. trans-2,3-enoyl-CoA reductase ((2E)-tricosenoyl-CoA) (EC 1.3.1.93), encoded by TECR. PMID 10479480.